Curated chemical-gene interactions, Comparative Toxicogenomics Database
Organism: Canis lupus familiaris

Effects on cell and tissue processes:
- the compound affects regulation of blood pressure, in Cardiovascular System (PMID 2922508)
- the compound results in decreased regulation of heart rate, in Cardiovascular System (PMID 2922508)

Compound: Chloramphenicol (MeSH D002701)
